Organism: Homo sapiens

Regulation collected from pathway and interaction resources:
1. CDK1 (Cyclin-dependent kinase 1) acts on [this gene product] [HPRD, PhosphoPoint, PhosphoSite, RLIMS-P, SPIKE, iPTMnet; PMID 11549262, 27325694, 16713569]
2. ATM (Serine-protein kinase ATM) acts on [this gene product] [SPIKE; PMID 17525332, 20068231]
3. ATR (Serine/threonine-protein kinase ATR) acts on [this gene product] [SPIKE; PMID 20068231]
4. AURKA (Aurora kinase A) activates [this gene product] [PhosphoSite, SIGNOR; PMID 25009111]
5. CDC14A (Dual specificity protein phosphatase CDC14A) inhibits [this gene product] [SIGNOR; PMID 27325694]
6. GSK3B (Glycogen synthase kinase-3 beta) activates [this gene product] [HPRD, PhosphoSite, SIGNOR, iPTMnet, phosphoELM; PMID 18055457]
7. MID2 (E3 ubiquitin-protein ligase MID2) inhibits [this gene product] [SIGNOR; PMID 26748699]
8. PLK1 (Serine/threonine-protein kinase PLK1) activates [this gene product] [SIGNOR; PMID 33288550]
9. PRKDC (DNA-dependent protein kinase catalytic subunit) acts on [this gene product] [SPIKE; PMID 20068231]
10. E2F4 (Transcription factor E2F4) regulates transcription of [this gene product] [ENCODE-proximal, HTRIdb, PAZAR, ReMap, DoRothEA confidence B; PMID 17531812]
11. PAX6 (Paired box protein Pax-6) induces transcription of [this gene product] [Pavlidis2021; PMID 19132093]
12. hsa-miR-367 targets the mRNA of [this gene product] [miRTarBase; PMID 31792998]
13. Phosphorylation at Thr111 by GSK3B [HPRD, PhosphoSite, SIGNOR, phosphoELM; PMID 18055457]
14. Phosphorylation at Ser115 by AURKA [PhosphoSite, SIGNOR; PMID 25009111]
15. Phosphorylation at Ser135 by CDK1 [PhosphoSite, RLIMS-P; PMID 27325694]
16. Phosphorylation at Ser249 by CDK1 [PhosphoSite]
17. Ubiquitination at Lys409 by MID2 [SIGNOR; PMID 26748699]
18. Phosphorylation at Thr937 by GSK3B [HPRD, PhosphoSite, SIGNOR, phosphoELM; PMID 18055457]
19. Phosphorylation at Ser974 by GSK3B [PhosphoSite, SIGNOR; PMID 18055457]
20. Phosphorylation at Thr978 by GSK3B [PhosphoSite, SIGNOR; PMID 18055457]
21. Binding partners, no direction known: ATN1 [HPRD, SPIKE; PMID 16713569]; CCHCR1 [HuRI, IntAct; PMID 25416956, 32296183]; CENPH [HuRI, IntAct; PMID 32296183]; DCLRE1B [SPIKE; PMID 19197158]; LGALS14 [HuRI, IntAct; PMID 25416956, 32296183]; ODF1 [HPRD, SPIKE; PMID 11468777, 16713569]; SNAPIN [HPRD, SPIKE; PMID 16169070, 16713569]

Intercellular roles and location: intracellular

Target: SPAG5
Identifier: Q96R06
Protein name: Sperm-associated antigen 5